Autolysosome (autolysosome)
Signalling relations curated in SPIKE. Organism: Homo sapiens.
fusion between lysosome and amphisome, final stage of autophagy, within which contents are degraded

Upstream: LAMP2 activates (+) Autolysosome [Tanaka 2000, PMID 10972293] [Eskelinen 2002, PMID 12221139]
Upstream: CTSL activates (+) Autolysosome. degrades contents of autolysosome, necessary for proper turnover [Dennemarker 2010, PMID 20536383]
Upstream: Amphisome activates (+) Autolysosome [Simonsen 2009, PMID 19797076] [Longatti 2009, PMID 19373247]
Downstream: Autolysosome inhibits (-) SQSTM1 by protein degradation. p62 is degraded within autolysosome [Ichimura 2008, PMID 18776737]
Interacts with: CTSD [PMID 1324248]; FYCO1 [PMID 20100911]